# ST8SIA2, ST8 alpha-N-acetyl-neuraminide alpha-2,8-sialyltransferase 2 (Macaca mulatta)

Lipid-related gene in the LIPID MAPS Proteome Database (LMP014922). Gene ID 712030.

Alternate names: ST8 alpha-N-acetyl-neuraminide alpha-2,8-sialyltransferase 2;
Map Location: chromosome:7